# High-throughput cluster 323
Organism: Saccharomyces cerevisiae S288C
Source: YHTP2008, clusters from affinity purification and mass spectrometry

Subunits:
- TRR1
- TRR2